Target: SLAMF7
Organism: Homo sapiens
Identifier: Q9NQ25
Protein name: SLAM family member 7

Regulation collected from pathway and interaction resources:
1. SLAMF7 (SLAM family member 7) acts on SLAMF7 [Cellinker, HINT, HPRD, Lit-BM-17, connectomeDB2020; PMID 32589946, 12621057, 21982860, 15153464, 15368295, 31358854]
2. NSD2 (Histone-lysine N-methyltransferase NSD2) induces transcription of SLAMF7 [ExTRI, NTNU.Curated; PMID 23900284]
3. YY1 (Transcriptional repressor protein YY1) induces transcription of SLAMF7 [ExTRI, NTNU.Curated, Pavlidis2021; PMID 23318224]
4. Binding partners, no direction known: SH2D1A [HINT, HPRD, InnateDB; PMID 19150402, 24642916, 12621057]

Intercellular roles and location: adhesion, cell adhesion, cell surface, cell surface ligand, extracellular, intracellular, ligand, plasma membrane, plasma membrane transmembrane, receptor, secreted, transmembrane, transmembrane predicted
NetPath pathways: Fibroblast growth factor-1 (FGF1)